Reaction: NADP+ + Glycerol <-> H+ + NADPH + Dihydroxyacetone (SABIO-RK)

Canis familiaris: trans-1,2-dihydrobenzene-1,2-diol dehydrogenase (EC 1.3.1.20), DHDH (Q9TV68). Source: Purification and characterization of dimeric dihydrodiol dehydrogenase from dog liver (PMID 7852295).
  H+ + Dihydroxyacetone + NADPH => Glycerol + NADP+; tissue liver; rate law Michaelis-Menten; pH 7.5, 25 °C; Vmax 5.8e-05 l g^-1 s^-1, concentration(NADPH) 0.0001 M, Km(Dihydroxyacetone) 0.0034 M, Vmax/Km(Dihydroxyacetone) 0.01667 l g^-1 s^-1
Cavia porcellus: L-xylulose reductase (EC 1.1.1.10), DCXR (Q920N9). Source: Molecular characterization of mammalian dicarbonyl/L-xylulose reductase and its localization in kidney (PMID 11882650).
  NADPH + H+ + Dihydroxyacetone => Glycerol + NADP+; tissue liver; recombinant; pH 7, 25 °C; kcat 3.8 s^-1, Km(Dihydroxyacetone) 0.036 M, kcat/Km(Dihydroxyacetone) 110 M^-1 s^-1
Homo sapiens: L-xylulose reductase (EC 1.1.1.10), DCXR (Q7Z4W1). Source: Molecular characterization of mammalian dicarbonyl/L-xylulose reductase and its localization in kidney (PMID 11882650).
  NADPH + H+ + Dihydroxyacetone => NADP+ + Glycerol; tissue kidney; recombinant; pH 7, 25 °C; kcat 0.23 s^-1, Km(Dihydroxyacetone) 0.0016 M, kcat/Km(Dihydroxyacetone) 140 M^-1 s^-1
Homo sapiens: alcohol dehydrogenase (NADP+) (EC 1.1.1.2), AKR1A1 (P14550). Source: Reduction of trioses by NADPH-dependent aldo-keto reductases. Aldose reductase, methylglyoxal, and diabetic complications (PMID 1537826).
  NADPH + H+ + Dihydroxyacetone => Glycerol + NADP+; tissue placenta; rate law Michaelis-Menten; pH 7, 25 °C; Km(Dihydroxyacetone) 0.0269 M, concentration(NADPH) 0.0001 M, kcat 1.5 s^-1, kcat/Km(Dihydroxyacetone) 55 M^-1 s^-1
Homo sapiens: aldehyde reductase (EC 1.1.1.21), AKR1B1 (P15121). Source: Reduction of trioses by NADPH-dependent aldo-keto reductases. Aldose reductase, methylglyoxal, and diabetic complications (PMID 1537826).
  Dihydroxyacetone + H+ + NADPH => NADP+ + Glycerol; tissue placenta; rate law Michaelis-Menten; pH 7, 25 °C; Km(Dihydroxyacetone) 0.0025 M, kcat/Km(Dihydroxyacetone) 350 M^-1 s^-1, concentration(NADPH) 0.0001 M, kcat 0.9 s^-1
Macaca fuscata: trans-1,2-dihydrobenzene-1,2-diol dehydrogenase (EC 1.3.1.20).
  Dihydroxyacetone + H+ + NADPH => Glycerol + NADP+; pH 7.4, 25 °C; concentration(NADPH) 0.0001 M, kcat/Km(Dihydroxyacetone) 1000 M^-1 s^-1, Km(Dihydroxyacetone) 0.0054 M, kcat 5.5 s^-1
Mesocricetus auratus: L-xylulose reductase (EC 1.1.1.10), DCXR (Q91XV4). Source: Molecular characterization of mammalian dicarbonyl/L-xylulose reductase and its localization in kidney (PMID 11882650).
  Dihydroxyacetone + NADPH + H+ => Glycerol + NADP+; tissue liver; recombinant; pH 7, 25 °C; kcat/Km(Dihydroxyacetone) 150 M^-1 s^-1, Km(Dihydroxyacetone) 0.06 M, kcat 8.7 s^-1
Mus musculus: L-xylulose reductase (EC 1.1.1.10), Dcxr (Q91X52). Source: Molecular characterization of mammalian dicarbonyl/L-xylulose reductase and its localization in kidney (PMID 11882650).
  H+ + Dihydroxyacetone + NADPH => NADP+ + Glycerol; tissue kidney; recombinant; pH 7, 25 °C; Km(Dihydroxyacetone) 0.047 M, kcat/Km(Dihydroxyacetone) 70 M^-1 s^-1, kcat 3.3 s^-1
Pyrococcus furiosus: alcohol dehydrogenase (EC 1.1.1.1), adhA (O73949). Source: Genetic and biochemical characterization of a short-chain alcohol dehydrogenase from the hyperthermophilic archaeon Pyrococcus furiosus (PMID 11358525).
  NADP+ + Glycerol => NADPH + H+ + Dihydroxyacetone
  H+ + Dihydroxyacetone + NADPH => Glycerol + NADP+
Rattus norvegicus: L-xylulose reductase (EC 1.1.1.10), Dcxr (Q920P0). Source: Molecular characterization of mammalian dicarbonyl/L-xylulose reductase and its localization in kidney (PMID 11882650).
  H+ + Dihydroxyacetone + NADPH => NADP+ + Glycerol; tissue kidney; recombinant; pH 7, 25 °C; Km(Dihydroxyacetone) 0.06 M, kcat/Km(Dihydroxyacetone) 85 M^-1 s^-1, kcat 5.1 s^-1
Trichoderma reesei: glycerol 2-dehydrogenase (NADP+) (EC 1.1.1.156), gld2 (Q0GYU4). Source: Enzymes for the NADPH-dependent reduction of dihydroxyacetone and D-glyceraldehyde and L-glyceraldehyde in the mould Hypocrea jecorina (PMID 16930134).
  H+ + NADPH + Dihydroxyacetone => NADP+ + Glycerol; recombinant; pH 7, 30 °C; kcat 86 s^-1, Vmax/Km(Dihydroxyacetone) 86 M^-1 s^-1, Km(Dihydroxyacetone) 0.001 M, Km(NADPH) 5e-05 M, Vmax 0.0024 mol s^-1 g^-1, concentration(NADPH) 0.0004 M
  Glycerol + NADP+ => Dihydroxyacetone + H+ + NADPH; recombinant; pH 9.5, 30 °C; concentration(NADP+) 0.001 M, kcat 56 s^-1, Km(NADP+) 0.00011 M, Vmax/Km(Glycerol) 1.6e+05 M^-1 s^-1, Vmax 0.0012 mol s^-1 g^-1, Km(Glycerol) 0.35 M
Trichoderma reesei: glycerol dehydrogenase (NADP+) (EC 1.1.1.72), gld1 (Q0GYU5). Source: Enzymes for the NADPH-dependent reduction of dihydroxyacetone and D-glyceraldehyde and L-glyceraldehyde in the mould Hypocrea jecorina (PMID 16930134).
  Dihydroxyacetone + NADPH + H+ => NADP+ + Glycerol; recombinant; pH 7, 30 °C; Vmax/Km(Dihydroxyacetone) 2.4e+05 M^-1 s^-1, kcat 1.4 s^-1, Km(Dihydroxyacetone) 0.0058 M, concentration(NADPH) 0.0004 M, Vmax 3e-05 mol s^-1 g^-1